Organism: Shewanella baltica (strain OS195)

Sub-pathway: (S)-tetrahydrodipicolinate from L-aspartate
Step 3 of 4: 4-hydroxy-tetrahydrodipicolinate synthase, gene dapA (Sbal195_2667), UniProt A9L573, EC 4.3.3.7
  L-aspartate 4-semialdehyde + pyruvate = (2S,4S)-4-hydroxy-2,3,4,5-tetrahydrodipicolinate + H2O + H(+) [RHEA:34171]
  Location: Cytoplasm
  Evidence for the pathway: by sequence model
Step 4 of 4: 4-hydroxy-tetrahydrodipicolinate reductase, gene dapB (Sbal195_3527), UniProt A9L0Q8, EC 1.17.1.8
  (S)-2,3,4,5-tetrahydrodipicolinate + NAD(+) + H2O = (2S,4S)-4-hydroxy-2,3,4,5-tetrahydrodipicolinate + NADH + H(+) [RHEA:35323]
  (S)-2,3,4,5-tetrahydrodipicolinate + NADP(+) + H2O = (2S,4S)-4-hydroxy-2,3,4,5-tetrahydrodipicolinate + NADPH + H(+) [RHEA:35331]
  Location: Cytoplasm
  Evidence for the pathway: by sequence model

Sub-pathway: LL-2,6-diaminopimelate from (S)-tetrahydrodipicolinate (succinylase route)
Step 1 of 3: 2,3,4,5-tetrahydropyridine-2,6-dicarboxylate N-succinyltransferase, gene dapD (Sbal195_1478), UniProt A9KUK2, EC 2.3.1.117
  (S)-2,3,4,5-tetrahydrodipicolinate + succinyl-CoA + H2O = (S)-2-succinylamino-6-oxoheptanedioate + CoA [RHEA:17325]
  Location: Cytoplasm
  Evidence for the pathway: by sequence model
Step 3 of 3: Succinyl-diaminopimelate desuccinylase, gene dapE (Sbal195_2470), UniProt A9L3M8, EC 3.5.1.18
  N-succinyl-(2S,6S)-2,6-diaminopimelate + H2O = (2S,6S)-2,6-diaminopimelate + succinate [RHEA:22608]
  Cofactors: Zn(2+), Co(2+)
  Evidence for the pathway: by sequence model

Sub-pathway: DL-2,6-diaminopimelate from LL-2,6-diaminopimelate
Step 1 of 1: Diaminopimelate epimerase, gene dapF (Sbal195_4089), UniProt A9L5F5, EC 5.1.1.7
  (2S,6S)-2,6-diaminopimelate = meso-2,6-diaminopimelate [RHEA:15393]
  Location: Cytoplasm
  Evidence for the pathway: by sequence model

Pathway: L-lysine biosynthesis via DAP pathway (amino-acid biosynthesis) in Shewanella baltica (strain OS195).
